Complex: ADRA1D-CTNNAL1 complex
Species: Homo sapiens
Database: CORUM
Functions: G protein-coupled receptor signaling pathway; regulation of blood pressure; adrenergic receptor signaling pathway
Disease: Alpha1D-Adrenergic receptors (ARs) are key regulators of cardiovascular system function that increase blood pressure and promote vascular remodeling (PMID: 21115837).
Cell line: HEK293 cells
Purification: coimmunoprecipitation
Reference: PMID 21115837

Subunits (2):
- ADRA1D (adrenoceptor alpha 1D): Alpha-1D adrenergic receptor
- CTNNAL1 (catenin alpha like 1): Alpha-catulin
